triphenyltin
Homo sapiens, Comparative Toxicogenomics Database, MeSH C030665

Triphenyltin analog results in decreased expression of protein:
- ACTB, ALDOA, ANXA2, ANXA5, CCDC154, CCT3, CD44, CD70, DES, EEF1A1, ENO1, FLNA, GAPDH, HSP90AA1, HSP90AB1, HSPA2, HSPA8, LDHB, NAMPT, NME1, NME2, PFN1, PKM, PRDX1, STMN1, TPM4, TUBA1A, USP17L1, VIM, YWHAB, YWHAQ, ZFAND3 (PMID 31634547)

Triphenyltin analog results in increased expression of protein:
- CALR, HNRNPA2B1, HSPA5, KRT10, MSN, NPM1, PDIA6, TUBB1 (PMID 31634547)

Triphenyltin results in increased expression of mRNA:
- CCL2, CD14, CSF3R, ITGB2, MCL1, NCF1, NCF2 (PMID 12788061)
- CYP11B2 (PMID 29549738)

Triphenyltin results in decreased expression of mRNA:
- CYP11B1, CYP19A1, CYP21A2, HSD3B2, STAR (PMID 29549738)
- NOTCH1, PTPN7 (PMID 12788061)

Triphenyltin results in increased expression of protein:
- CYBA, HCK, ITGB2, NCF1 (PMID 12788061)
- TP53 (PMID 25743928)

Triphenyltin results in decreased expression of protein:
- PPARGC1A, SIRT1 (PMID 31765896)
- BCL2 (PMID 25743928)

Triphenyltin results in decreased activity of protein:
- HSD11B2 (PMID 16184081)
- SRD5A2 (PMID 17218080)

Triphenyltin binds to protein:
- PPARG (PMID 25314719)
- RXRA (PMID 27725436)

Triphenyltin results in decreased phosphorylation of protein:
- AKT1 (PMID 31765896)

Triphenyltin results in increased activity of protein:
- RXRA (PMID 27894914)

Interactions in context:
- [triphenyltin chloride results in increased abundance of triphenyltin] which results in increased expression of ABCA1 mRNA (PMID 35998708)
- C8G protein binds to triphenyltin (PMID 38614317)
- [dibutyldichlorotin results in increased abundance of di-n-butyltin] affects the reaction [C8G protein binds to triphenyltin] (PMID 38614317)
- [diphenyltin chloride results in increased abundance of diphenyltin] affects the reaction [C8G protein binds to triphenyltin] (PMID 38614317)
- tributyltin inhibits the reaction [C8G protein binds to triphenyltin] (PMID 38614317)
- triphenyllead chloride inhibits the reaction [C8G protein binds to triphenyltin] (PMID 38614317)
- triphenyltin binds to and results in increased activity of PPARG protein (PMID 24786373)
- triphenylphosphine oxide affects the reaction [triphenyltin binds to RXRA protein] (PMID 27725436)
- [triphenyltin chloride results in increased abundance of triphenyltin] which results in increased expression of SREBF1 mRNA (PMID 35998708)
- [Tretinoin co-treated with triphenyltin analog] results in decreased expression of VIM mRNA (PMID 31634547)
- Tretinoin promotes the reaction [triphenyltin analog results in decreased expression of VIM protein] (PMID 31634547)

Effects on cell and tissue processes:
- triphenyltin results in decreased adenylate cyclase activity, in Adrenal Glands, Cell Line, Tumor (PMID 29549738)
- triphenyltin results in decreased aldosterone secretion, in Adrenal Glands, Cell Line, Tumor (PMID 29549738)
- triphenyltin results in increased apoptotic process, in Adrenal Cortex, Cell Line, Tumor (PMID 31765896)
- triphenyltin results in decreased ATP biosynthetic process, in Adrenal Glands, Cell Line, Tumor (PMID 29549738)
- triphenyltin results in decreased cAMP biosynthetic process, in Adrenal Glands, Cell Line, Tumor (PMID 29549738)
- triphenyltin results in decreased cell population proliferation, in Mammary Glands, Human, Cell Line, Tumor (PMID 28709983)
- triphenyltin results in decreased cortisol secretion, in Adrenal Glands, Cell Line, Tumor (PMID 29549738)
- triphenyltin results in decreased estradiol secretion, in Adrenal Glands, Cell Line, Tumor (PMID 29549738)
- triphenyltin results in increased peptidase activator activity involved in apoptotic process, in Mammary Glands, Human, Cell Line, Tumor (PMID 28709983)
- triphenyltin results in decreased positive regulation of cell population proliferation, in MCF-7 Cells (PMID 25743928)
- triphenyltin affects reactive oxygen species metabolic process, in Adrenal Glands, Cell Line, Tumor (PMID 32504733)
- triphenyltin affects reactive oxygen species metabolic process, in Adrenal Cortex, Cell Line, Tumor (PMID 31765896)
- [triphenyltin affects reactive oxygen species metabolic process] which results in increased abundance of Reactive Oxygen Species, in Adrenal Cortex, Cell Line, Tumor (PMID 31765896)
- triphenyltin results in increased testosterone secretion, in Adrenal Glands, Cell Line, Tumor (PMID 29549738)
